Neurotransmitter receptors and postsynaptic signal transmission

Organism: Homo sapiens
Source: Reactome R-HSA-112314; GO: chemical synaptic transmission (GO:0007268)

The neurotransmitter in the synaptic cleft released by the pre-synaptic neuron binds specific receptors located on the post-synaptic terminal. These receptors are either ion channels or G protein coupled receptors that function to transmit the signals from the post-synaptic membrane to the cell body.

Parent pathway: Transmission across Chemical Synapses
Sub-pathways:
- GABA receptor activation
- Activation of kainate receptors upon glutamate binding
- Activation of NMDA receptors and postsynaptic events
- Acetylcholine binding and downstream events
- Glutamate binding, activation of AMPA receptors and synaptic plasticity

Steps (the source gives no order; links and order are inferred where one step's product is used by another):

1. HTR3A pentamer binds 5HT
Reaction: 5HT [extracellular region] + HTR3A pentamer [plasma membrane] => HTR3A pentamer:5HT [plasma membrane]
The 5-hydroxytryptamine receptor (HTR3) family are members of the superfamily of ligand-gated ion channels (LGICs). Five receptors (HTR3A-E) can form a homopentamer (HTR3A) or heteropentamers (HTR3A with B, C, D or E) (Barrera et al. 2005, Niesler et al. 2007; reviews - Barnes et al. 2009, Wu et al. 2015). Binding of the neurotransmitter 5-hydroxytryptamine (5HT, serotonin) to the HTR3 pentamer opens the channel making it permeable to sodium, potassium, and calcium ions, which in turn leads to an excitatory response in neurons (Miyake et al. 1995, Davies et al. 1999).
Where:
  5HT = serotonin(1+)
  HTR3A pentamer = complex of 5 HTR3A
  HTR3A pentamer:5HT = complex of 5 HTR3A, 5HT
PMID: 9950429, 16116092, 18761359, 7565620, 17392525, 26238288
Next: step 2

2. HTR3A pentamer:5HT transports Na+,K+,Ca2+
Reaction: Ca2+ [extracellular region] + Na+ [extracellular region] + K+ [extracellular region] => Ca2+ [cytosol] + Na+ [cytosol] + K+ [cytosol]
Catalyst: HTR3A pentamer:5HT [plasma membrane], serotonin-gated monoatomic cation channel activity
The 5-hydroxytryptamine receptor (HTR3) family are members of the superfamily of ligand-gated ion channels (LGICs). Five receptors (HTR3A-E) can form a homopentamer (HTR3A) or heteropentamers (HTR3A with B, C, D or E) (Barrera et al. 2005, Niesler et al. 2007; reviews - Barnes et al. 2009, Wu et al. 2015). Binding of the neurotransmitter 5-hydroxytryptamine (5HT, serotonin) to the HTR3 pentamer opens the channel making it permeable to sodium, potassium, and calcium ions, which in turn leads to an excitatory response in neurons (Miyake et al. 1995, Davies et al. 1999).
PMID: 9950429, 16116092, 18761359, 7565620, 17392525, 26238288

3. NBEA binds GLRB
Reaction: NBEA [cytosol] + GLRA:GLRB heteropentamer [plasma membrane] => GLRA:GLRB heteropentamer:NBEA [plasma membrane]
Binding of NBEA to GLRB (glycine receptor beta subunit) was demonstrated by co-immunoprecipitation of recombinant rat Glrb with endogenous Nbea from rat brain, as well as co-immunoprecipitation of recombinant rat Glrb with recombinant mouse Nbea. It was also shown, by immunocytochemistry, that NBEA and glycine receptor co-localize at postsynaptic densities of inhibitory synapses (del Pino et al. 2011). NBEA may be involved in trafficking of glycine receptors to the plasma membrane. As glycine receptors are pre-assembled at the endoplasmic reticulum (Griffon et al. 1999), the reaction diagram depicts binding of NBEA to this pre-assembled receptor complex, consisting of glycine receptor alpha and beta subunits.
Where:
  GLRA:GLRB heteropentamer = complex of 2 GLRA1,2,3, 3 GLRB
  GLRA1,2,3 = any of GLRA1, GLRA2, GLRA3
  GLRA:GLRB heteropentamer:NBEA = complex of NBEA, GLRA:GLRB heteropentamer
PMID: 21821005, 10469650

4. HTR3 pentamers:5HT transport Na+,K+,Ca2+
Reaction: Ca2+ [extracellular region] + Na+ [extracellular region] + K+ [extracellular region] => Ca2+ [cytosol] + Na+ [cytosol] + K+ [cytosol]
Catalyst: HTR3 pentamers:5HT [plasma membrane], serotonin-gated monoatomic cation channel activity
The 5-hydroxytryptamine receptor (HTR3) family are members of the superfamily of ligand-gated ion channels (LGICs). Five receptors (HTR3A-E) can form a homopentamer (HTR3A) or heteropentamers (HTR3A with B, C, D or E) (Barrera et al. 2005, Niesler et al. 2007; reviews - Barnes et al. 2009, Wu et al. 2015) Although heterpentamer composition can vary between the two receptors binding, the example 2xHTR3A:3xHTR3(B-E) is shown here. Binding of the neurotransmitter 5-hydroxytryptamine (5HT, serotonin) to the HTR3 complex opens the channel, which in turn, leads to an excitatory response in neurons and is permeable to sodium, potassium, and calcium ions (Miyake et al. 1995, Davies et al. 1999).
Where:
  HTR3 pentamers:5HT = complex of 5HT, HTR3 pentamers
  HTR3 pentamers = any of 2xHTR3A:3xHTR3B, 2xHTR3A:3xHTR3C, 2xHTR3A:3xHTR3D, 2xHTR3A:3xHTR3E
  2xHTR3A:3xHTR3B = complex of 3 HTR3B, 2 HTR3A
  2xHTR3A:3xHTR3C = complex of 3 HTR3C, 2 HTR3A
  2xHTR3A:3xHTR3D = complex of 2 HTR3A, 3 HTR3D
  2xHTR3A:3xHTR3E = complex of 3 HTR3E, 2 HTR3A
PMID: 9950429, 16116092, 18761359, 7565620, 17392525, 26238288

5. HTR3A antagonists bind HTR3A pentamer
Reaction: HTR3A antagonists [cytosol] + HTR3A pentamer [plasma membrane] => HTR3A pentamer:HTR3A antagonists [plasma membrane]
5-hydroxytryptamine receptors 3A (HTR3As, 5-HT3) are present in several critical sites in the CNS involved in emesis and are involved in the integration of the vomiting reflex, pain processing, anxiety control and the reward system. Serotonin (5HT) is released by enterochromaffin cells of the small intestine in response to chemotherapeutic agents which may stimulate vagal afferents (via HTR3A receptors) to initiate the vomiting reflex. 5-HT3 antagonist drugs suppress vomiting and nausea by inhibiting serotonin binding to HTR3A receptors (Tyers & Freeman 1992). 5-HT3 antagonists are widely used for relieving chemotherapy-induced vomiting (Gilmore et al. 2018) as well as radiotherapy-induced and post-operative nausea and vomiting.
5-HT3 antagonists are informally known as "setrons" and are a class of drugs that act as receptor antagonists at the HTR3A receptor. With the exceptions of alosetron and cilansetron, which are used in the treatment of irritable bowel syndrome, all 5-HT3 antagonists are antiemetics, used in the prevention and treatment of nausea and vomiting. 5-HT3 antagonists, although sharing the same mechanism of action, have different chemical structures which lends itself to different affinities for the receptor, dose response, duration of action and different metabolic routes via the cytochrome P450 system. Due to these differences, patients resistant to one antagonist may respond well to another (Gan 2005).
Ondansetron (brand name Zofran) was the first 5-HT3 antagonist, developed by Glaxo in 1984 and approved by the U.S. FDA in 1991 (Griddine & Bush 2019). It is also available in several other countries, including the UK, Ireland, Australia, Canada, France and Brazil. Ondansetron is used to prevent nausea and vomiting caused by cancer chemotherapy, radiation therapy, or surgery (Markham & Sorkin 1993) and is also useful in gastroenteritis therapy (Schnadower et al. 2015). Granisetron (trade name Kytril) is a serotonin 5-HT3 receptor antagonist used as an antiemetic to treat nausea and vomiting following chemotherapy and radiotherapy. The drug was approved in the United Kingdom in 1991 and in the United States in 1994. Granisetron is metabolized slowly by the liver, giving it a longer than average half-life (Hsu 2010).
Approved in 2003 by the FDA, palonosetron (trade name Aloxi) is a second generation 5-HT3 receptor antagonist. Unlike the first generation 5-HT3 receptor antagonists, palonosetron demonstrates efficacy in preventing both acute and delayed emesis (Navari 2014). Tropisetron (trade name Navoban) is a serotonin 5-HT3 receptor antagonist used mainly as an antiemetic to treat nausea and vomiting following chemotherapy (Lee et al. 1993). It was approved for medical use in 1992 in Europe, Australia, New Zealand, Japan, South Korea and the Philippines but is not available in the U.S.
Ramosetron is a serotonin 5-HT3 receptor antagonist for the treatment of nausea and vomiting (Rabasseda 2002) and for a treatment of diarrhea-predominant irritable bowel syndrome (Hirata et al. 2007, Min & Rhee 2015). It is only licensed for use in Japan and selected Southeast Asian countries and in India. Alosetron (brand name Lotronex) has an antagonist action on the 5-HT3 receptors of the enteric nervous system of the GI tract. It is not classified or approved as an antiemetic, instead, it is used for the management of severe diarrhea-predominant irritable bowel syndrome (IBS) in women only (Lacy et al. 2018). It was withdrawn from the market in 2000 due to serious life-threatening gastrointestinal adverse effects (Camilleri et al. 2001), but was reintroduced in 2002 with restricted availability and use (Lucak 2010).
Cilansetron is the first 5-HT3 antagonist specifically designed for IBS that is effective in men as well as women (Olden & Crowell 2005, Zheng et al. 2017). The drug is not available in the U.S. but the manufacturer, Solvay, is in discussion with the MHRA (UK) and EU regulators. Azasetron is an antiemetic which acts as a 5-HT3 receptor antagonist used in the management of nausea and vomiting induced by cancer chemotherapy (Endo et al. 2012). It is approved for marketing in Japan under the trade name Serotone.
Where:
  HTR3A antagonists = any of ondansetron, Aloxi®, cilansetron, GR68755, Y-25130, ICS 205930, ramosetron, BRL 43694
  ondansetron = ondansetron [Guide to Pharmacology:2290]
  Aloxi® = palonosetron [Guide to Pharmacology:7486]
  cilansetron = cilansetron [Guide to Pharmacology:2297]
  GR68755 = alosetron [Guide to Pharmacology:2296]
  Y-25130 = azasetron [Guide to Pharmacology:2285]
  ICS 205930 = tropisetron [Guide to Pharmacology:260]
  ramosetron = ramosetron [Guide to Pharmacology:2301]
  BRL 43694 = granisetron [Guide to Pharmacology:2300]
  HTR3A pentamer:HTR3A antagonists = complex of HTR3A antagonists, HTR3A pentamer:5HT
PMID: 25323946, 29763014, 15740177, 17652911, 30013391, 29774051, 25333367, 21180598, 7691500, 12532186, 25949526, 28291778, 20844345, 22993341, 11485506, 7507039, 1387926, 16389408

6. GLRA:GLRB:Gly transports extracellular Cl- to cytosol
Reaction: Cl- [extracellular region] => Cl- [cytosol]
Catalyst: GLRA:GLRB:Gly [plasma membrane], extracellularly glycine-gated chloride channel activity
The glycine receptor (GLR) is a ligand-gated ion channel. It is functional as a heteropentamer, consisting of alpha (GLRA) and beta (GLRB) subunits. With no ligand bound, the receptor complex is closed to chloride ions. Binding of the inhibitory neurotransmitter glycine (Gly) to this receptor complex increases chloride conductance into neurons and thus produces hyperpolarization (inhibition of neuronal firing) (Grenningloh et al. 1990, Nikolic et al. 1998, Handford et al. 1996).
Where:
  GLRA:GLRB:Gly = complex of 2 GLRA1,2,3, 3 GLRB, Gly
  Gly = glycine zwitterion
PMID: 2155780, 9677400, 8717357

Genes (sub-pathways included) (186): ACTN2, ADCY1, ADCY2, ADCY3, ADCY4, ADCY5, ADCY6, ADCY7, ADCY8, ADCY9, AKAP5, AP2A1, AP2A2, AP2B1, AP2M1, AP2S1, APBA1, ARHGEF7, ARHGEF9, CACNG2, CACNG3, CACNG4, CACNG8, CALM1, CAMK1, CAMK2A, CAMK2B, CAMK2D, CAMK2G, CAMK4, CAMKK1, CAMKK2, CASK, CHRNA1, CHRNA2, CHRNA3, CHRNA4, CHRNA5, CHRNA6, CHRNA7, CHRNA9, CHRNB2, CHRNB3, CHRNB4, CHRND, CHRNE, CHRNG, CREB1, DLG1, DLG2, DLG3, DLG4, EPB41L1, ERBB4, GABBR1, GABBR2, GABRA1, GABRA2, GABRA3, GABRA4, GABRA5, GABRA6, GABRB1, GABRB2, GABRB3, GABRG2, GABRG3, GABRQ, GABRR1, GABRR2, GABRR3, GIT1, GLRA1, GLRA2, GLRA3, GLRB, GNAI1, GNAI2, GNAI3, GNAL, GNAT3, GNB1, GNB2, GNB3, GNB4, GNB5, GNG10, GNG11, GNG12, GNG13, GNG2, GNG3, GNG4, GNG5, GNG7, GNG8, GNGT1, GNGT2, GRIA1, GRIA2, GRIA3, GRIA4, GRIK1, GRIK2, GRIK3, GRIK4, GRIK5, GRIN1, GRIN2A, GRIN2B, GRIN2C, GRIN2D, GRIN3A, GRIN3B, GRIP1, GRIP2, HRAS, HTR3A, HTR3B, HTR3C, HTR3D, HTR3E, KCNJ10, KCNJ12, KCNJ15, KCNJ16, KCNJ2, KCNJ3, KCNJ4, KCNJ5, KCNJ6, KCNJ9, KIF17, KPNA2, KRAS, LIN7A, LIN7B, LIN7C, LRRC7, MAPK1, MAPK3, MAPT, MDM2, MYO6, NBEA, NCALD, NEFL, NPTN, NRAS, NRG1, NRGN, NSF, PDPK1, PICK1, PLCB1, PLCB2, PLCB3, PPM1E, PPM1F, PRKAA1, PRKAA2, PRKAB1, PRKAB2, PRKACA, PRKACB, PRKACG, PRKAG1, PRKAG2, PRKAG3, PRKAR1A, PRKAR1B, PRKAR2A, PRKAR2B, PRKCA, PRKCB, PRKCG, PRKX, RAC1, RASGRF1, RASGRF2, RPS6KA1, RPS6KA2, RPS6KA3, RPS6KA6, SRC, TSPAN7